Type: synthetic organic

Targets:
1. aurora kinase A [AURKA] (inhibitor, inhibition; pIC50 7.9; human; PMID 17125279)
2. aurora kinase B [AURKB] (inhibitor, inhibition; pIC50 7.1; human; PMID 17125279)
3. aurora kinase C [AURKC] (inhibitor, inhibition; pIC50 7.2; human; PMID 17125279)
4. STE20 like kinase [SLK] (inhibitor, inhibition; pIC50 6.2; human; PMID 17125279)

Ligand: danusertib